chloramphenicol biosynthesis

Organisms with evidence: Streptomyces venezuelae, Streptomyces griseus, Arabidopsis thaliana, Solanum lycopersicum, Escherichia coli str. K-12 substr. MG1655
Source: MetaCyc
The source copy stores no step order; order and directions below are inferred from shared metabolites.

Reaction steps:
1. chorismate + L-glutamine => 4-amino-4-deoxychorismate + L-glutamate (EC 2.6.1.85; PABASYN-RXN)
   enzyme: 4-amino-4-deoxychorismate synthase [Streptomyces venezuelae], encoded by cmlB (SVEN_0920)
   enzyme: 4-amino-4-deoxychorismate synthase [Streptomyces griseus], encoded by pabAB (P32483)
   enzyme: aminodeoxychorismate synthase [Arabidopsis thaliana], encoded by ADCS (At2g28880); located in mitochondrion
   enzyme: aminodeoxychorismate synthase [Solanum lycopersicum], encoded by ADCS (Solyc04g049360); located in chromoplast
   enzyme: 4-amino-4-deoxychorismate synthase [Escherichia coli], encoded by pabB (b1812) + pabA (b3360); cofactors: Mg2+; inhibited by 6-diazo-5-oxo-L-norleucine, (3S)-3-(1-carboxylatoethenoxy)cyclohepta-1,6-diene-1-carboxylate; located in cytosol
2. 4-amino-4-deoxychorismate <=> 4-amino-4-deoxyprephenate (EC 5.4.99.67; RXN-20192)
   enzyme: 4-amino-4-deoxychorismate mutase [Streptomyces venezuelae], encoded by cmlD (SVEN_0918)
3. 4-amino-4-deoxyprephenate + NAD+ => 3-(4-aminophenyl)pyruvate + CO2 + NADH + H+ (EC 1.3.1.121; RXN-20193)
   enzyme: 4-amino-4-deoxyprephenate dehydrogenase [Streptomyces venezuelae], encoded by cmlC (SVEN_0919)
4. 3-(4-aminophenyl)pyruvate + L-glutamate <=> 4-amino-L-phenylalanine + 2-oxoglutarate (EC 2.6.1.-; RXN-20194)
   no enzyme is linked to this step in the database
5. 2-(4-aminophenyl)-L-seryl-[CmlP-peptidyl-carrier-protein] + 2 NAD(P)H + 2 H+ => (1R,2R)-2-amino-1-(4-aminophenyl)propane-1,3-diol + a holo-[CmlP-peptidyl-carrier protein] + 2 NAD(P)+ (RXN-20203)
   enzyme: 2,2-dichloro-N-[1-hydroxy-1-(4-nitrophenyl)-3-oxopropan-2-yl]acetamide reducatse/thiolase [Streptomyces venezuelae], encoded by cmlP (SVEN_0922)
   follows step 7
6. a holo-[CmlP-peptidyl-carrier protein] + 4-amino-L-phenylalanine + ATP => 4-amino-L-phenylalanyl-[CmlP-peptidyl-carrier-protein] + AMP + diphosphate (EC 6.2.1.-; RXN-20195)
   enzyme: 4-aminophenylalanine--[peptidyl-carrier protein] ligase [Streptomyces venezuelae], encoded by cmlP (SVEN_0922)
   follows step 4
7. 4-amino-L-phenylalanyl-[CmlP-peptidyl-carrier-protein] + oxygen + a reduced unknown electron carrier => 2-(4-aminophenyl)-L-seryl-[CmlP-peptidyl-carrier-protein] + H2O + an oxidized unknown electron carrier (EC 1.14.99.65; RXN-20196)
   enzyme: 4-amino-L-phenylalanyl-[CmlP-peptidyl-carrier-protein] 3-hydroxylase [Streptomyces venezuelae], encoded by cmlA (SVEN_0921)
8. dichloroacetyl-[acp] + (1R,2R)-2-amino-1-(4-aminophenyl)propane-1,3-diol => α-N-dichloroacetyl-p-aminophenylserinol + H+ + a soluble holo-[acyl-carrier protein] (EC 2.3.1.-; RXN-20204)
   enzyme: dichloroacetyl transferase [Streptomyces venezuelae], encoded by cmlH (F2RB82)
   follows step 5
9. α-N-dichloroacetyl-p-aminophenylserinol + a reduced unknown electron carrier + 2 oxygen => chloramphenicol + an oxidized unknown electron carrier + 2 H2O (EC 1.14.99.67; RXN-20205)
   enzyme: α-N-dichloroacetyl-p-aminophenylserinol N-oxygenase [Streptomyces venezuelae], encoded by cmlI (SVEN_0924); cofactors: binuclear non-heme iron cluster

Genes (11): cmlB, pabAB, ADCS, pabB, pabA, cmlD, cmlC, cmlP, cmlA, cmlH, cmlI

Identifier: PWY-8032
Pathway class: Antibiotic Biosynthesis
Expected taxonomic range: Bacteria
